Beta-alanine biosynthesis
Oryza sativa pathway, WikiPathways WP2207
Classified as: classic metabolic pathway

Mirrored from the RiceCyc pathway database provided by the Gramene project. gene assignments are based on the sequence homology.

Interactions:
- spermine leads to 1,3-diaminopropane + 1-(3-aminopropyl)-4-aminobutanal
- 1,3-diaminopropane + H₂O + O₂ leads to 3-aminopropionaldehyde + ammonia + H₂O₂ (catalysed by EC:1.4.3.6)
- 3-aminopropionaldehyde + NAD(P)+ + H₂O leads to β-alanine + NAD(P)H (catalysed by EC:1.2.1.3)
- β-alanine leads to [pantothenate biosynthesis III]
- β-alanine leads to [pantothenate biosynthesis II]
- LOC_OS02G43220.1 -- EC:1.5.99.6
- [Spermidine biosynthesis] leads to spermidine
- spermidine + oxidized electron acceptor + H₂O leads to 4-aminobutanal + 1,3-diaminopropane + reduced electron acceptor (catalysed by EC:1.5.99.6)
- 4-aminobutanal leads to 1-pyrroline + H₂O (catalysed by Spontaneous)
- EC:1.5.3.11 -- LOC_OS02G43220
- [Spermine biosynthesis] leads to spermine
- 1-(3-aminopropyl)-4-aminobutanal leads to 1-(3-aminopropyl)-pyrrolinium + H₂O (catalysed by Spontaneous)
- 1-(3-aminopropyl)-pyrrolinium leads to 1,5-diazabicyclononane (catalysed by Spontaneous)

Genes and proteins (2): LOC_OS02G43220.1, LOC_OS02G43220

Metabolites: 3-aminopropionaldehyde (CHEBI:18090), H₂O (CAS 7732-18-5), oxidized electron acceptor, spermine (CAS 71-44-3), 1-(3-aminopropyl)-4-aminobutanal (PubChem-compound 25203056), 1,5-diazabicyclononane (CHEBI:18945), 1,3-diaminopropane (CAS 109-76-2), ammonia (CAS 7664-41-7), spermidine (CAS 124-20-9), β-alanine (CAS 107-95-9), 1-pyrroline (CHEBI:19092), NAD(P)+ (CHEBI:13390), 4-aminobutanal (CAS 4390-05-0), 1-(3-aminopropyl)-pyrrolinium (CHEBI:18961), O₂ (CAS 7782-44-7), H₂O₂ (CAS 7722-84-1), NAD(P)H (CHEBI:13392), reduced electron acceptor

Linked pathways: pantothenate biosynthesis III; Spermine biosynthesis; pantothenate biosynthesis II; Spermidine biosynthesis
Notes on components:
- LOC_OS02G43220.1: polyamine oxidase, putative//amine oxidase//protoporphyrinogen oxidase
- LOC_OS02G43220: polyamine oxidase, putative//amine oxidase//protoporphyrinogen oxidase